flavin biosynthesis II (archaea) (MetaCyc pathway; reactions matched in BKMS-react)

- riboflavin synthase (EC 2.5.1.9) [Saccharomyces cerevisiae S288C RIB5; Escherichia coli K-12 ribC; Bacillus subtilis subsp. subtilis str. 168 ribE]: 2 6,7-dimethyl-8-(1-D-ribityl)lumazine = riboflavin + 4-(1-D-ribitylamino)-5-amino-2,6-dihydroxypyrimidine
   note: natural substrates
   ids: KEGG R00066; MetaCyc RIBOFLAVIN-SYN-RXN; SABIO-RK 653; BRENDA BR47473
- 3,4-dihydroxy-2-butanone-4-phosphate synthase (EC 4.1.99.12) [Saccharomyces cerevisiae S288C RIB3; Escherichia coli K-12 ribB; Arabidopsis thaliana RIBA1, RIBA2; Bacillus subtilis subsp. subtilis str. 168 ribBA]: D-ribulose 5-phosphate = formate + L-3,4-dihydroxybutan-2-one 4-phosphate
   note: natural substrates
   ids: KEGG R07281; MetaCyc DIOHBUTANONEPSYN-RXN; SABIO-RK 9052; BRENDA BR48836
- CTP-dependent riboflavin kinase (EC 2.7.1.161); riboflavin kinase (EC 2.7.1.26) [Homo sapiens RFK; Mus musculus Rfk; Saccharomyces cerevisiae S288C FMN1; Escherichia coli K-12 ribF; Arabidopsis thaliana FHY; Bacillus subtilis subsp. subtilis str. 168 ribC, ribR]: CTP + riboflavin = CDP + FMN
   note: natural substrates
   ids: KEGG R08574; MetaCyc RXN-9296; SABIO-RK 15496; BRENDA BR48885
- 2,5-diamino-6-(ribosylamino)-4(3H)-pyrimidinone 5'-phosphate reductase (EC 1.1.1.302) [Saccharomyces cerevisiae S288C RIB7]: 2,5-diamino-6-(5-phospho-D-ribitylamino)pyrimidin-4(3H)-one + NAD+ = 2,5-diamino-6-(5-phospho-D-ribosylamino)pyrimidin-4(3H)-one + NADH + H+
   note: natural substrates
   ids: KEGG R09375; MetaCyc RXN-10057; BRENDA BR49150_WOP,BS402325
- no enzyme assigned; diaminohydroxyphosphoribosylaminopyrimidine deaminase (EC 3.5.4.26) [Saccharomyces cerevisiae S288C RIB2; Escherichia coli K-12 ribD; Arabidopsis thaliana PYRD; Bacillus subtilis subsp. subtilis str. 168 ribD]: 2,5-Diamino-6-(5-phospho-D-ribitylamino)pyrimidin-4(3H)-one + H2O <=> 5-Amino-6-(5'-phospho-D-ribitylamino)uracil + Ammonia
   note: deaminase; natural substrates
   ids: KEGG R09377; MetaCyc RXN-10058
- 6,7-dimethyl-8-ribityllumazine synthase (EC 2.5.1.78) [Saccharomyces cerevisiae S288C RIB4; Escherichia coli K-12 ribE; Arabidopsis thaliana At2g44050; Bacillus subtilis subsp. subtilis str. 168 ribH]; riboflavin synthase (EC 2.5.1.9) [Saccharomyces cerevisiae S288C RIB5; Escherichia coli K-12 ribC; Bacillus subtilis subsp. subtilis str. 168 ribE]: 1-deoxy-L-glycero-tetrulose 4-phosphate + 5-amino-6-(D-ribitylamino)uracil = 6,7-dimethyl-8-(D-ribityl)lumazine + 2 H2O + phosphate
   note: natural substrates
   ids: KEGG R04457; MetaCyc LUMAZINESYN-RXN; SABIO-RK 7642,8561; BRENDA BR49183,BS411397,BS422660
- 5-amino-6-(5-phospho-D-ribitylamino)uracil phosphatase (EC 3.1.3.104) [Escherichia coli K-12 ybjI, yigB; Arabidopsis thaliana FHY1, GPP1, PYRP2; Bacillus subtilis subsp. subtilis str. 168 ycsE, yitU, ywtE]: 5-amino-6-(5-phospho-D-ribitylamino)uracil + H2O = 5-amino-6-(D-ribitylamino)uracil + phosphate
   note: natural substrates
   ids: KEGG R07280; MetaCyc RIBOPHOSPHAT-RXN; SABIO-RK 8920; BRENDA BR51773
- FAD synthase (EC 2.7.7.2) [Homo sapiens FLAD1; Mus musculus Flad1; Saccharomyces cerevisiae S288C FAD1; Escherichia coli K-12 ribF; Arabidopsis thaliana FADS1, RIBF1, RIBF2; Bacillus subtilis subsp. subtilis str. 168 ribC]: ATP + FMN = diphosphate + FAD
   note: natural substrates
   ids: KEGG R00161; MetaCyc FADSYN-RXN; SABIO-RK 390; BRENDA BR47867
- GTP cyclohydrolase IIa (EC 3.5.4.29): GTP + 3 H2O = 2-amino-5-formylamino-6-(5-phospho-D-ribosylamino)pyrimidin-4(3H)-one + 2 phosphate
   note: natural substrates
   ids: KEGG R07306; MetaCyc RXN-10055; BRENDA BR47585
- 2-amino-5-formylamino-6-ribosylaminopyrimidin-4(3H)-one 5'-monophosphate deformylase (EC 3.5.1.102): 2-amino-5-formylamino-6-(5-phospho-D-ribosylamino)pyrimidin-4(3H)-one + H2O = 2,5-diamino-6-(5-phospho-D-ribosylamino)pyrimidin-4(3H)-one + formate
   note: natural substrates
   ids: KEGG R09374; MetaCyc RXN-10056; BRENDA BR49204
Gene names in square brackets are Swiss-Prot proteins with that EC number.